MNXR172377: long-chain-alcohol oxidase

Reaction: 16-Hydroxyhexadecanal (MNXM1099859) + H2O2 (MNXM732620) = 1,16- Hexadecanediol (MNXM1099860) + O2 (MNXM735438)
Not balanced or not checked.
Compounds:
- 16-Hydroxyhexadecanal (MNXM1099859; sabiorkM:30392)
- H2O2 (MNXM732620; chebi:16240), H2O2, charge 0, SMILES [H]OO[H]
- 1,16- Hexadecanediol (MNXM1099860; sabiorkM:30393)
- O2 (MNXM735438; chebi:15379), O2, charge 0, SMILES O=O
EC numbers: 1.1.3.20 (long-chain-alcohol oxidase)

The same reaction in each source database:
- SABIO-RK 14521: O2 + 1,16- Hexadecanediol = H2O2 + 16-Hydroxyhexadecanal
